# Fgf12-Nav1.2 complex

Organism: Rattus norvegicus
Source: CORUM
Cell line: rat brain
Purification: coimmunoprecipitation; confocal microscopy
Reference: PMID 25724910

Using confocal microscopy native FGF12 was visualized in the brain tissue and confirmed that FGF12 forms a complex with Nav1.2 channels at the axonal initial segment, the subcellular specialized domain of neurons required for action potential initiation. Co-immunoprecipitation studies in a heterologous expression system validate Nav1.2 and FGF12 as interactors.

Subunits (2):
- Fgf12 (fibroblast growth factor 12): Fibroblast growth factor 12
- Scn2a (sodium voltage-gated channel alpha subunit 2): Sodium channel protein type 2 subunit alpha

Synonyms: Fgf12-Scn2a complex
Functions: sodium channel complex; sodium channel activity; action potential initiation; axon initial segment
